PIP5K1C: innate immunity interactions
Curated in InnateDB. Organism: Homo sapiens.

CDH2 physically interacts with PIP5K1C (physical interaction). coimmunoprecipitation, epithelial cell, umbilical vein endothelial cell line, PMID 17261850
PIP5K1C physically interacts with CDH1 (physical interaction). coimmunoprecipitation, epithelial cell, mammary gland, PMID 17261850; fluorescent resonance energy transfer, PMID 22850631
PIP5K1C physically interacts with CDH5 (physical interaction). coimmunoprecipitation, kidney cell line, PMID 17261850
PIP5K1C physically interacts with CTNND1 (physical interaction). coimmunoprecipitation, epithelial cell, mammary gland, PMID 17261850